# Purine Deoxyribonucleosides Degradation (SMP0002089, PW002077)

Organism: Escherichia coli
Category: Metabolite Pathway / Metabolic

## Summary
The purine deoxyribonucleosides degradation starts with deoxyadenosine reacting with a water molecule and a hydrogen in through a deoxyadenosune deaminase resulting in the release of ammonium and a deoxyinosine. Deoxyinosine reacts in a reversible manner with phosphate through a deoxyinosine phosphorylase resulting in the release of a hypoxanthine and a 2-deoxy-alpha-D-ribose-1-phosphate. Deoxyadenosine reacts with a phosphate through a deoxyadenosine phosphorylase resulting in the release of adenine and a 2-deoxy-alpha-D-ribose-1-phosphate. This compound in turn reacts with guanine through a deoxyguanosine phosphorylase resulting in the release of a phosphate and a deoxyguanosine. Deoxy-alpha-D-ribose 1-phosphate reacts with a deoxyribose 1,5-phosphomutase resulting in the release of a 2-deoxy-D-ribose 5 phosphate. This compound in turn reacts with deoxyribose-phosphate aldolase resulting in the release of an acetaldehyde and a a D-glyceraldehyde 3-phosphate.

## Reactions and transport
1. Deoxyguanosine + Phosphate <=> Guanine + Deoxyribose 1-phosphate; enzyme: purine nucleoside phosphorylase (deoD)
2. Deoxyribose 1-phosphate => Deoxyribose 5-phosphate; enzyme: Phosphopentomutase (deoB)
3. Deoxyribose 5-phosphate => D-Glyceraldehyde 3-phosphate + Acetaldehyde; enzyme: Deoxyribose-phosphate aldolase (deoC); EC 4.1.2.4
4. Water + Deoxyadenosine + Hydrogen Ion => Deoxyinosine + Ammonium; enzyme: Adenosine deaminase (add)
5. Deoxyinosine + Phosphate <=> Deoxyribose 1-phosphate + Hypoxanthine; enzyme: purine nucleoside phosphorylase (deoD)
6. Deoxyadenosine + Phosphate => Adenine + Deoxyribose 1-phosphate; enzyme: purine nucleoside phosphorylase (deoD)

## Proteins
Purine nucleoside phosphorylase deoD-type (deoD, P0ABP8); Phosphopentomutase (deoB, P0A6K6); Adenosine deaminase (add, P22333); Deoxyribose-phosphate aldolase (deoC, P0A6L0)

## Metabolites
Acetaldehyde; Adenine; Ammonium; D-Glyceraldehyde 3-phosphate; Deoxyadenosine; Deoxyguanosine; Deoxyinosine; Deoxyribose 1-phosphate; Deoxyribose 5-phosphate; Guanine; Hydrogen Ion; Hypoxanthine; Phosphate; Water

## References
PMID 12180982, PMID 19698713, PMID 4904508, PMID 8763968, PMID 6345511, PMID 1744060, PMID 6998946, PMID 2698228, PMID 11131810, PMID 5340684, PMID 21832992, PMID 12467706, PMID 19054114, PMID 12783863, PMID 9098055, PMID 23237860, PMID 1714590, PMID 7610040, PMID 9278503, PMID 1998686, PMID 9097039, PMID 16738553, PMID 6749498